SynGO synapse annotation of Fzd8
GO-CAM causal activity model. Organism: Mus musculus.
Rationale: Fzd8 was detected in Liquid chromatography-mass spectrometry results of LDCVs. Figure 3B: Post-embedding immunogold (inset) staining against Fzd8 displays localisation on the surface of LDCV. Figure 3A and S2D: Fzd8 immunoreaction was present on LDCVs and did not colocalise with SP or CGRP (DCV markers) indicating that LDCVs might have another subset that does not have SP or CGRP. 18/01/2021 Dnyanada: The paper does not provide any information on the specificity of the antibody used.. Experimental description: No mention of mouse strain used ...Authors were contacted for retrieving this information (15/05/2020 Dnyanada, [e-mail address])
Gene products: Fzd8

Annotated activities:
1. activity of Fzd8 [cell fractionation, electron microscopy, immunodetection assay, mass spectrometry, wide-field fluorescence microscopy: PMID 21321602]
   occurs in: neuronal dense core vesicle (part of spinal cord) [PMID 21321602]